Scheme of the dominant decay pathway of 6AU following photoexcitation to its lowest bright S2(1ππ*) state
Electronic Relaxation
Dynamics of 6‑Azauracil:
The Effect of Ring Substitution on Intersystem Crossing. Moti Raj Chudali, et al. J Phys Chem A. 2025 Sep 25;129(40). PMC12516718, F5

Scheme of the dominant decay pathway of 6AU following photoexcitation to its lowest bright S2(1ππ*) state. Time scales of the internal conversion and intersystem crossing dynamics are provided
